Organism: Pseudoalteromonas haloplanktis TAC125
Source: RegPrecise 3
Regulator type: RNA regulatory element
Size: 1 genes in 1 operons
Method: comparative genomics reconstruction; positions are relative to the first gene's start codon

Regulated operons:
Operon ribB
  Element: TACATTCTCAGGGCG... at -338 (score 110.7)
  ribB (PSHAa1233): 3,4-dihydroxy-2-butanone 4-phosphate synthase

Regulon: FMN regulon
Biological process: Riboflavin biosynthesis
Effector: Flavin mononucleotide
Regulator family: RF00050
Regulog: FMN - Alteromonadales
